Kinetic measurements of one enzymatic reaction
Mammalia: phosphoinositide phospholipase C (EC 3.1.4.11). Source: Dissection of the Steps of Phospholipase C beta 2 Activity That Are Enhanced by G beta gamma Subunits (PMID 15709770).
  - forward direction; recombinant; pH 7.2, 37 °C; concentration(D-myo-Inositol 1,2-cyclic phosphate) 0.005 to 0.045 M, Km(D-myo-Inositol 1,2-cyclic phosphate) 0.0253 ± 0.0003 M, Vmax 2e-05 ± 1.667e-07 mol s^-1 g^-1

Reaction: H2O + D-myo-Inositol 1,2-cyclic phosphate <-> D-myo-Inositol 1,4,5-trisphosphate (SABIO-RK)
MetaNetX Reaction: MNXR132847